EC 1.1.1.76: (S,S)-butanediol dehydrogenase

Reaction catalysed:
- (S,S)-butane-2,3-diol + NAD(+) = (S)-acetoin + NADH + H(+)
Comments:
- This enzyme catalyzes the reversible reduction of (S)-acetoin to (S,S)-butane-2,3-diol.
- It can also catalyze the irreversible reduction of diacetyl to (S)-acetoin.
Class: Oxidoreductases (EC 1.-.-.-) > Acting on the CH-OH group of donors (EC 1.1.-.-) > With NAD(+) or NADP(+) as acceptor (EC 1.1.1.-)
Rhea reactions: (S,S)-butane-2,3-diol + NAD(+) = (S)-acetoin + NADH + H(+) (RHEA:12184)

Swiss-Prot proteins (1 in 1 organisms):
- Corynebacterium glutamicum (Brevibacterium saccharolyticum): budC (Q9ZNN8)
